Equation: (5Z,8Z,11Z,14Z)-eicosatetraenoate + O2 = (8R)-hydroperoxy-(5Z,9E,11Z,14Z)-eicosatetraenoate
Left side:
- (5Z,8Z,11Z,14Z)-eicosatetraenoate [arachidonate]: CHEBI:32395; formula C20H31O2, charge -1; SMILES CCCCC/C=C\C/C=C\C/C=C\C/C=C\CCCC(=O)[O-]
- O2 [dioxygen]: CHEBI:15379; formula O2, charge 0; SMILES O=O
Right side:
- (8R)-hydroperoxy-(5Z,9E,11Z,14Z)-eicosatetraenoate [8(R)-HPETE(1−)]: CHEBI:57447; formula C20H31O4, charge -1; SMILES CCCCC/C=C\C/C=C\C=C\[C@@H](C/C=C\CCCC(=O)[O-])OO
Reaction SMILES (left to right): CCCCC/C=C\C/C=C\C/C=C\C/C=C\CCCC(=O)[O-].O=O>>CCCCC/C=C\C/C=C\C=C\[C@@H](C/C=C\CCCC(=O)[O-])OO
Status: approved, chemically balanced.
Specific form of: (5Z,8Z,11Z,14Z)-eicosatetraenoate + O2 = 8-hydroperoxy-(5Z,9E,11Z,14Z)-eicosatetraenoate (RHEA:63284)

Enzymes curated in Swiss-Prot (1 proteins, 1 organisms):
- Plexaura homomalla (Black sea rod): (O16025; physiological direction left-to-right; experimental; PMID:10559269, PMID:9302294)

Literature: PMID:10559269, PMID:9302294, PMID:2867091, PMID:15625113

Enzyme classification: EC 1.13.11.40, arachidonate 8-lipoxygenase
Gene Ontology function: GO:0047677 arachidonate 8(R)-lipoxygenase activity
Cross-references: MetaCyc ARACHIDONATE-8-LIPOXYGENASE-RXN; KEGG R01594
Rhea entry RHEA:14985.
